Organism: Aeromonas salmonicida (strain A449)

Member: Formate--tetrahydrofolate ligase, gene fhs (ASA_2749), UniProt A4SPE5, EC 6.3.4.3
  (6S)-5,6,7,8-tetrahydrofolate + formate + ATP = (6R)-10-formyltetrahydrofolate + ADP + phosphate [RHEA:20221]
  Evidence for the pathway: by sequence model
Member: Bifunctional protein FolD, gene folD (ASA_2449), UniProt A4SNM0, EC 1.5.1.5, 3.5.4.9
  (6R)-5,10-methylene-5,6,7,8-tetrahydrofolate + NADP(+) = (6R)-5,10-methenyltetrahydrofolate + NADPH [RHEA:22812]
  (6R)-5,10-methenyltetrahydrofolate + H2O = (6R)-10-formyltetrahydrofolate + H(+) [RHEA:23700]
  Function: Catalyzes the oxidation of 5,10-methylenetetrahydrofolate to 5,10-methenyltetrahydrofolate and then the hydrolysis of 5,10-methenyltetrahydrofolate to 10-formyltetrahydrofolate.
  Evidence for the pathway: by sequence model
Member: Serine hydroxymethyltransferase, gene glyA (ASA_0975), UniProt A4SJN4, EC 2.1.2.1
  (6R)-5,10-methylene-5,6,7,8-tetrahydrofolate + glycine + H2O = (6S)-5,6,7,8-tetrahydrofolate + L-serine [RHEA:15481]
  Cofactors: pyridoxal 5'-phosphate
  Location: Cytoplasm
  Evidence for the pathway: by sequence model

Pathway: tetrahydrofolate interconversion (one-carbon metabolism) in Aeromonas salmonicida (strain A449).
